PacBio and Illumina RNA Sequencing Identify Alternative Splicing Events in Response to Cold Stress in Two Poplar Species
PacBio and Illumina RNA Sequencing Identify Alternative Splicing Events in Response to Cold Stress in Two Poplar Species. Jingli Yang, et al. Front Plant Sci. 2021;12:737004. PMC8529222, F13

A model for the cold-signaling pathway and gene regulation in poplar.
